Text mining of the figure suggests these Homo sapiens genes: FAS, FADD, FYN, PARP1

Caption: Comparison of the Death Inducing Signaling Complex (DISC) and the complex formed during differentiation of monocytes (NADIC). During induction of extrinsic apoptosis, caspase-8 interacts with a death receptor (FAS, TRAIL) and FADD to form the DISC (Death-inducing signaling complex) at the cell membrane. The FLIP protein may also be present in the DISC to inhibit caspase-8 activity. Activation of caspase-8 leads to the cleavage of caspases-3 and -7 and then to the cleavage of numerous substrate proteins, ultimately inducing apoptosis of the cell. During the differentiation of monocytes into macrophages, CSF1R triggering leads to the activation of the AKT pathway, which is involved in the formation of an intracellular multimolecular complex including caspase-8, FLIP, FADD and RIP1 called non-apoptotic differentiation-inducing complex (NADIC). Within this complex, caspase-8 is activated and then cleaves caspases-3 and -7 to allow the cleavage of substrate proteins that are required for differentiation of monocytes into macrophages.
Paper: The generation, activation, and polarization of monocyte-derived macrophages in human malignancies. Paul Chaintreuil, et al. Front Immunol. 2023;14:1178337. PMC10151765, F2
Pathway figure: Generation, activation, and polarization of monocyte-derived macrophages in human malignancies
